Regulon: LexA regulon
Organism: Alteromonas macleodii 'Deep ecotype'
Source: RegPrecise 3
Regulator type: Transcription factor
Regulation mode: repressor
Size: 10 genes in 10 operons
Method: comparative genomics reconstruction; positions are relative to the first gene's start codon
Biological process: SOS response
Effector: DNA damage
Regulator family: LexA
Regulator locus tag: MADE_04014
Regulog: LexA - Alteromonadales

Regulated operons:
- yebG. Site: TACTGTTTATTTATACAGTT at -65 (score 6.1). Genes: yebG (MADE_03780): SOS regulon DNA damage-inducible protein.
- ruvC. Site: TACTGGGTATAGATCCAGGT at 7 (score 4.7). Genes: ruvC (MADE_01729): Crossover junction endodeoxyribonuclease RuvC (EC 3.1.22.4).
- recN. Sites: TACTGTATATATTATCAGTT at -60 (score 5.7); TACTGTATATATCATCATGT at -41 (score 4.5). Genes: recN (MADE_02270): DNA repair protein RecN.
- dinB. Site: TACTGTCTTTTTGTACAGTT at -76 (score 5.3). Genes: dinB (MADE_00753): DNA polymerase IV (EC 2.7.7.7).
- Patl_2012. Sites: TACTGTATACACATACACAC at -81 (score 4.8); CACTGTATAAGAAGCCAGTA at -64 (score 4.9). Genes: Patl_2012 (MADE_01066): hypothetical protein.
- dnaQ. Site: GGCTGTATAAATATACACTA at -48 (score 5.3). Genes: dnaQ (MADE_03930): DNA polymerase III epsilon subunit (EC 2.7.7.7).
- uvrD. Site: GACTGTATAAATTAACAGGC at -79 (score 5.4). Genes: uvrD (MADE_00200): ATP-dependent DNA helicase II.
- imuA. Site: TACTGTATAAAAATACAGTT at -33 (score 6.2). Genes: imuA (MADE_00040): Predicted RecA/RadA recombinase.
- lexA. Sites: AGGTGTATATACTTACAGGA at -44 (score 4.8); AACTGTATGAACAGACAGGT at -25 (score 5). Genes: lexA (MADE_04014): SOS-response repressor and protease LexA (EC 3.4.21.88).
- recA. Site: AACTGTATGCTTGTACAGTA at -107 (score 5.4). Genes: recA (MADE_03079): Recombinase A.
